Compound: L-Palmitoylcarnitine
KEGG compound C02990

Properties
  Formula: C23H45NO4
  Exact mass: 399.3349
  Mol weight: 399.61

Reactions
  Palmitoyl-CoA + L-Carnitine <=> CoA + L-Palmitoylcarnitine (R01923, EC 2.3.1.21)

Pathways
  Fatty acid degradation (map00071)
  Fatty acid metabolism (map01212)

Networks
  beta-Oxidation in mitochondria (nt06020)

Classification
  Lipids > FA  Fatty acyls > FA07 Fatty esters > FA0707 Fatty acyl carnitines

Cross-references
  CAS: 2364-67-2
  PubChem: 5899
  ChEBI: 17490
  LIPIDMAPS: LMFA07070004
  J-GLOBAL: J410.749G
